Candidate Homo sapiens genes, from OCR of the figure and alias matching: MT-TA, GC, UACA

Caption: Translation of glutamine codons in yeast. (A) The direct and indirect pathways for Gln-tRNAGlnsynthesis in yeast. In yeast cytoplasm, Gln-tRNAGln is synthesized by direct coupling of Gln to its cognate tRNAGln by GlnRS. In contrast, in yeast mitochondria, Gln-tRNAGln is formed by an indirect pathway, where Glu is first ligated to tRNAGln by ND-GluRS, forming a mischarged Glu-tRNAGln, which is then converted to Gln-tRNAGln by GluAdT. (B) Comparison of E. coli and yeast cytoplasmic and mitochondrial tRNAGln isoacceptors. Secondary structures of tRNAsGln are shown in cloverleaf form. Nucleotides and base pairs that were shown to be important for recognition by EcGlnRS are boxed.
Paper: Trans-kingdom rescue of Gln-tRNAGln synthesis in yeast cytoplasm and mitochondria. Chih-Chi Liao, et al. Nucleic Acids Res. 2012 Oct;40(18):9171-9181. PMC3467082, F1
Pathway figure: Translation of glutamine codons in yeast
